L-leucine biosynthesis in Rhizobium etli (strain CIAT 652)

Class: Amino-acid biosynthesis

Sub-pathway: L-leucine from 3-methyl-2-oxobutanoate
Step 2 of 4: 3-isopropylmalate dehydratase large subunit, gene leuC (RHECIAT_CH0004247), UniProt B3PR22, EC 4.2.1.33
  (2R,3S)-3-isopropylmalate = (2S)-2-isopropylmalate [RHEA:32287]
  Cofactors: [4Fe-4S] cluster
  Function: Catalyzes the isomerization between 2-isopropylmalate and 3-isopropylmalate, via the formation of 2-isopropylmaleate.
  Evidence for the pathway: by sequence model
Step 2 of 4: 3-isopropylmalate dehydratase small subunit, gene leuD (RHECIAT_CH0004381), UniProt B3PS18, EC 4.2.1.33
  (2R,3S)-3-isopropylmalate = (2S)-2-isopropylmalate [RHEA:32287]
  Evidence for the pathway: by sequence model
